(Gal)1 (GalNAc)1 (GlcNAc)4 (LFuc)1 (Man)3 (Neu5Ac)2 (Asn)1
KEGG glycan G11445

Properties
* Mass: 2393.2 (Asn)
* Composition: (Gal)1 (GalNAc)1 (GlcNAc)4 (LFuc)1 (Man)3 (Neu5Ac)2 (Asn)1

Cross-references
* GlyTouCan: G72260GO
* JCGGDB: JCGG-STR015573

References
* Dell A et al. Structural analysis of the oligosaccharides derived from glycodelin, a human glycoprotein with potent immunosuppressive and contraceptive activities. J Biol Chem 270:24116-26 (1995) PMID:7592613
